Pathway figure: The Therapeutic Potential of Cystathionine Beta-Synthetase/Hydrogen Sulfide Inhibition in Cancer
Paper: The Therapeutic Potential of Cystathionine β-Synthetase/Hydrogen Sulfide Inhibition in Cancer. Mark R. Hellmich, et al. Antioxid Redox Signal. 2015 Feb 10;22(5):424-448. PMC4307161, FIG. 16.
Automatic matches of the figure's words to Homo sapiens gene names (unchecked): CBS, GOT1, GOT2

Caption: Multiple pharmacological actions of AOAA. By simultaneously inhibiting CBS activity and inhibiting glutamate oxaloacetate transaminase 1 (GOT1), a key enzyme of the malate/aspartate shuttle, AOAA acts as an inducer of “synthetic lethality” in cancer cells. CBS-derived H2S supports mitochondrial electron transport and cancer cell bioenergetics by donating electrons at complex II. By inhibiting CBS, AOAA suppresses this bioenergetic pathway. The malate-aspartate shuttle translocates electrons that are produced in glycolysis across the semipermeable inner membrane of the mitochondrion, in order to support oxidative phosphorylation. These electrons enter the electron transport chain at complex I. The shuttle system is required, because the mitochondrial inner membrane is impermeable to NADH (a primary reducing equivalent of the electron transport chain). In humans, the cytoplasmic enzyme (GOT1) is one of the key enzymes in the malate shuttle: It functions to catalyze the interconversion of aspartate and α-ketoglutarate to oxaloacetate and glutamate using PLP as a cofactor. By inhibiting GOT1, AOAA reduces the transfer of electron donors to the mitochondria, thereby suppressing cancer cell bioenergetics. By the simultaneous inhibition of CBS and GOT1, AOAA interferes with two key pathways of cancer cell mitochondrial function. In addition, by inhibiting G0T1 (also termed CAT), AOAA may have additional inhibitory effects on mitochondrial H2S production by reducing the substrate level of 3-MST and thereby indirectly inhibiting its activity. Moreover, AOAA may also inhibit several additional PLP-dependent enzymes in the cell, including the cytosolic enzyme CSE. To see this illustration in color, the reader is referred to the web version of this article at www.liebertpub.com/ars
